BUD31 (SGD:S000000659)
GO-CAM causal activity model. Organism: Saccharomyces cerevisiae S288C.

Annotated activities:
- BUD31 acts in mRNA splicing, via spliceosome [physical interaction: PMID 15303280]
- BUD31 acts in cellular bud site selection [high throughput mutant phenotypic: PMID 11452010]
- BUD31 has no recorded molecular function [no data found: GO_REF:0000015]
Other statements:
- BUD31 (located in nucleus) [high throughput direct assay: PMID 14562095]
- BUD31 (part of U2 snRNP) [direct assay: PMID 16314500]